Reaction: H(+) (MNXM1) [side 1] + ADP (MNXM40333) [side 1] + beta-D-Glc-(1->4)-alpha-L-Rha-(1->3)-D-Glc (MNXM737222) [side 1] + phosphate (MNXM9) [side 1] = ATP (MNXM3) [side 1] + beta-D-Glc-(1->4)-alpha-L-Rha-(1->3)-D-Glc (MNXM737222) [side 2] + H2O (WATER) [side 1]
Mass and charge balanced. Transport between compartments.

The same reaction in each source database:
- ModelSEED: H2O [inside] + ATP [inside] + beta-D-Glc-(1->4)-alpha-L-Rha-(1->3)-beta-D-Glc [outside] = ADP [inside] + Phosphate [inside] + H+ [inside] + beta-D-Glc-(1->4)-alpha-L-Rha-(1->3)-beta-D-Glc [inside]

Names: ATP phosphohydrolase (disaccharide-importing); 3.6.3.18-RXN.ce.metaexp.CPD-13188_CPD-13188; oligosaccharide-transporting ATPase
EC numbers: 3.6.3.18 (Transferred entry: 7.5.2.2)
Source identifiers: ModelSEED rxn18508
MetaNetX MNXR174828
